A compound

Properties:
- Formula: C6H16O18P4
- Exact mass: 499.9287
- Mol weight: 500.08

Reactions:
- ATP + 1D-myo-Inositol 1,3,4-trisphosphate <=> ADP + this compound (R03428, EC 2.7.1.159)
- this compound + H2O <=> 1D-myo-Inositol 1,3,4-trisphosphate + Orthophosphate (R03430, EC 3.1.3.56)
- ATP + D-myo-Inositol 1,4,5-trisphosphate <=> ADP + this compound (R03433, EC 2.7.1.127)
- this compound + H2O <=> D-myo-Inositol 1,4,5-trisphosphate + Orthophosphate (R03434, EC 3.1.3.62)
- ATP + this compound <=> ADP + 1D-myo-Inositol 1,3,4,5,6-pentakisphosphate (R10953, EC 2.7.1.151)

Pathways:
- Inositol phosphate metabolism (map00562)
- Metabolic pathways (map01100)
- Phosphatidylinositol signaling system (map04070)

Modules:
- Inositol phosphate metabolism, PI=> PIP2 => Ins(1,4,5)P3 => Ins(1,3,4,5)P4 (M00130)
- Inositol phosphate metabolism, Ins(1,3,4,5)P4 => Ins(1,3,4)P3 => myo-inositol (M00131)

The compound described above: 1D-myo-Inositol 1,3,4,5-tetrakisphosphate
KEGG compound C01272
Also called: D-myo-Inositol 1,3,4,5-tetrakisphosphate; Inositol 1,3,4,5-tetrakisphosphate

Cross-references:
- PubChem: 4491
- ChEBI: 166489 16783
- PDB-CCD: 4IP[PDBj]
- J-GLOBAL: J292.127H
